Ras association domain-containing protein 1 (gene RASSF1, UniProt Q99MK9, HMDBP12777); also called Protein 123F2

Organism: Mus musculus
Specific function: Potential tumor suppressor. Required for death receptor-dependent apoptosis. Mediates activation of Mediates activation of STK3/MST2 and STK4/MST1 during Fas-induced apoptosis by preventing their dephosphorylation. When associated with MOAP1, promotes BAX conformational change and translocation to mitochondrial membranes in response to TNF and TNFSF10 stimulation. Isoform A interacts with CDC20, an activator of the anaphase-promoting complex, APC, resulting in the inhibition of APC activity and mitotic progression. Inhibits proliferation by negatively regulating cell cycle progression at the level of G1/S-phase transition by regulating accumulation of cyclin D1 protein. Isoform C has been shown not to perform these roles, no function has been identified for this isoform. Isoform A disrupts interactions among MDM2, DAXX and USP7, thus contributing to the efficient activation of TP53 by promoting MDM2 self-ubiquitination in cell-cycle checkpoint control in response to DNA damage (By similarity).
Domains: C1_1 (PF00130), RA (PF00788), Nore1-SARAH (PF16517)

Pathways:
Bladder cancer (map05219); Hippo signaling pathway (map04390); Hippo signaling pathway - multiple species (map04392); MicroRNAs in cancer (map05206); Non-small cell lung cancer (map05223); Ras signaling pathway (map04014)

Associated metabolites:
Cyclin D1

Gene Ontology:
Biological process: positive regulation of protein ubiquitination; negative regulation of cell cycle arrest; protein stabilization; Ras protein signal transduction; regulation of microtubule cytoskeleton organization; cell cycle arrest; signal transduction; response to DNA damage stimulus
Cellular component: cytoplasm; microtubule organizing center; spindle pole; microtubule; microtubule cytoskeleton; nucleus
Molecular function: small GTPase binding; protein N-terminus binding; identical protein binding; metal ion binding

References:
PMID 15489334, PMID 11333291, PMID 17335777, PMID 23294242